N-Acetylphosphinothricin
KEGG compound C17952
Also called: L-N-Acetylphosphinothricin; N-Acetyl-L-glufosinate; N-Acetylphinothricin

Properties
* Formula: C7H14NO5P
* Exact mass: 223.0610
* Mol weight: 223.16

Reactions
* N-Acetyldemethylphosphinothricin + Methylcobalamin + S-Adenosyl-L-methionine + H+ + e- <=> N-Acetylphosphinothricin + Cob(II)alamin + 5'-Deoxyadenosine + L-Methionine (R08873, EC 2.1.1.326)
* N-Acetylphosphinothricin + H2O <=> L-Phosphinothricin + Acetate (R08874)
* Acetyl-CoA + L-Phosphinothricin <=> CoA + N-Acetylphosphinothricin (R08938, EC 2.3.1.183)
* 2 S-Adenosyl-L-methionine + N-Acetyldemethylphosphinothricin + Reduced acceptor <=> S-Adenosyl-L-homocysteine + 5'-Deoxyadenosine + L-Methionine + N-Acetylphosphinothricin + Acceptor (R13411, EC 2.1.1.326)
* Methylcobalamin + N-Acetyldemethylphosphinothricin + S-Adenosyl-L-methionine <=> Vitamin B12 + N-Acetylphosphinothricin + 5'-Deoxyadenosine + L-Methionine (R13412, EC 2.1.1.326)

Pathways
* Phosphonate and phosphinate metabolism (map00440)
* Biosynthesis of secondary metabolites (map01110)

Cross-references
* PubChem: 96024173
* ChEBI: 131436
* J-GLOBAL: J2.177.493F
